Spcs1 (MGI:MGI:1916269)
Organism: Mus musculus
Type: Gene Ontology causal activity model

Annotated activities:
- Spcs1 has ribosome binding [PMID 16705175]